MNXR149537: abieta-7,13-dien-18-ol hydroxylase

Reaction: 2 a reduced flavin (MNXM728238) + abieta-7,13-dien-18-ol (MNXM731892) + 2 O2 (MNXM735438) = 2 an oxidized flavin (MNXM729100) + abieta-7,13-dien-18-oate (MNXM733987) + 3 H2O (WATER)
Not balanced or not checked.
EC numbers: 1.14.14.145 (abieta-7,13-dien-18-ol hydroxylase)

The same reaction in each source database:
- MetaCyc RXN-12799: abieta-7,13-dien-18-ol + 2 a reduced [NADPH-hemoprotein reductase] + 2 dioxygen => abieta-7,13-diene-18-oate + 2 an oxidized [NADPH-hemoprotein reductase] + 3 H2O + H+
